CSM3 (SGD:S000004651)
GO-CAM causal activity model. Organism: Saccharomyces cerevisiae S288C.

Annotated activities:
- CSM3 acts in DNA repair [mutant phenotype: PMID 16219777]
- CSM3 has no recorded molecular function [no data found: GO_REF:0000015]
- CSM3 acts in mitotic sister chromatid cohesion [genetic interaction: PMID 17483413]
- CSM3 acts in meiotic chromosome segregation [mutant phenotype: PMID 11470404]
- CSM3 acts in replication fork arrest [mutant phenotype: PMID 16418273]
- CSM3 acts in maintenance of DNA repeat elements [mutant phenotype: PMID 18321795]
- CSM3 acts in establishment of mitotic sister chromatid cohesion [genetic interaction: PMID 19730685]
Other statements:
- CSM3 (located in cytoplasm) [high throughput direct assay: PMID 22842922]
- CSM3 (located in nucleus) [high throughput direct assay: PMID 22842922]
- CSM3 (part of replication fork protection complex) [direct assay: PMID 19819872]